Organism: Homo sapiens
Assembly: Heterotetramer

Components:
- NXF2 (Nuclear RNA export factor 2, UniProt Q9GZY0), 2 copies
- NXT1 (NTF2-related export protein 1, UniProt Q9UKK6), 2 copies

Evidence: biological system reconstruction evidence based on paralogy evidence used in manual assertion (ECO:0005546)
References: PMID 11583626, PMID 25628361

Complex: NXF2-NXT1 mRNA nuclear export factor complex
Complex Portal accession: CPX-925

Mediates the export of bulk mRNA through direct interactions with both the mRNA cargo and nuclear pore proteins that contain characteristic phenylalanine-glycine repeating sequence motifs (FG-nucleoporins or FG-nups).

Properties: Two copies of the NXF2-NXT1 heterodimer form an intimate domain-swapped dimer in which the linkers between the NXF2 RRM LRR and NTF2-like RNA binding motifs interact with NXT1, generating a 2-fold symmetric flat platform in which the NXT1 RNA-binding motif NFT2 is aligned with those from NXF2. The FG nucleoporin binding sites are also placed in a structurally compatible location with respect to the proposed RNA binding surface.

Gene Ontology: nuclear RNA export factor complex (GO:0042272); mRNA export from nucleus (GO:0006406); mRNA binding (GO:0003729); nucleus (GO:0005634)